Organism: Homo sapiens

Subunits:
E3 ubiquitin-protein ligase AMFR (AMFR, UniProt Q9UKV5), EC 6.3.2.-. E3 ubiquitin-protein ligase which can target both itself and other proteins including CD3D and APOB for proteasomal degradation. Mediates polyubiquitination of CYP3A4. Specific receptor for the autocrine motility factor. Mediates tumor invasion and metastasis. Component of a complex required to couple deglycosylation and proteasome-mediated degradation of misfolded proteins in the endoplasmic reticulun that are retrotranslocated in the cytosol. Promotes ubiquitination of misfolded proteins such as mutant CFTR; proposed to mediate sequential ubiquitination by recognizing already ubiquitin-conjugated substrates and to cooperate with E3 ubiquitin-protein ligase RNF5
Derlin-1 (DERL1, UniProt Q9BUN8). Functional component of endoplasmic reticulum-associated degradation (ERAD) for misfolded lumenal proteins. May act by forming a channel that allows the retrotranslocation of misfolded proteins into the cytosol where they are ubiquitinated and degraded by the proteasome. May mediate the interaction between VCP and the degradation substrate. In case of infection by cytomegaloviruses, it plays a central role in the export from the ER and subsequent degradation of MHC class I heavy chains via its interaction with US11 viral protein, which recognizes and associates with MHC class I heavy chains. Also participates in the degradation process of misfolded cytomegalovirus US2 protein.
Transitional endoplasmic reticulum ATPase (VCP, UniProt P55072), EC 3.6.4.6. Necessary for the fragmentation of Golgi stacks during mitosis and for their reassembly after mitosis. Involved in the formation of the transitional endoplasmic reticulum (tER). The transfer of membranes from the endoplasmic reticulum to the Golgi apparatus occurs via 50-70 nm transition vesicles which derive from part-rough, part-smooth transitional elements of the endoplasmic reticulum (tER). Vesicle budding from the tER is an ATP-dependent process. The ternary complex containing UFD1L, VCP and NPLOC4 binds ubiquitinated proteins and is necessary for the export of misfolded proteins from the ER to the cytoplasm, where they are degraded by the proteasome. The NPLOC4-UFD1L-VCP complex regulates spindle disassembly at the end of mitosis and is necessary for the formation of a closed nuclear envelope. Regulates E3 ubiquitin-protein ligase activity of RNF19A (By similarity). Component of the VCP/p97-AMFR/gp78 complex that participates in the final step of the sterol-mediated ubiquitination and endoplasmic reticulum-associated degradation (ERAD) of HMGCR. Also involved in DNA damage response: recruited to double-strand breaks (DSBs) sites in a RNF8- and RNF168-dependent manner and promotes the recruitment of TP53BP1 at DNA damage sites. Recruited to stalled replication forks by SPRTN: may act by mediating extraction of DNA polymerase eta (POLH) to prevent excessive translesion DNA synthesis and limit the incidence of mutations induced by DNA damage.

Enzyme or complex: gp78-p97/VCP-DERL1 complex